A KEGG ortholog group

Reactions catalysed
  L-Threonine O-3-phosphate <=> D-1-Aminopropan-2-ol O-phosphate + CO2 (R06530)

Pathways
  Porphyrin metabolism (map00860)
  Metabolic pathways (map01100)

Functional classification
  Enzymes > 4. Lyases > 4.1  Carbon-carbon lyases > 4.1.1  Carboxy-lyases > 4.1.1.81  this ortholog

This ortholog is threonine-phosphate decarboxylase.
KEGG ortholog K04720
Symbol: cobD
EC: 4.1.1.81

Cross-references
  COG: COG0079
  GO: 0048472

References
  Brushaber KR et al. CobD, a novel enzyme with L-threonine-O-3-phosphate decarboxylase activity, is responsible for the synthesis of (R)-1-amino-2-propanol O-2-phosphate, a proposed new intermediate in cobalamin biosynthesis in Salmonella typhimurium LT2. J Biol Chem 273:2684-91 (1998) PMID:9446573
